NrdR regulon
Thermoanaerobacter ethanolicus X514, RegPrecise 3

Biological process: Deoxyribonucleotide biosynthesis
Effector: Deoxyribonucleotides
Regulator family: NrdR
Regulator locus tag: Teth514_1998
Regulog: NrdR - Thermoanaerobacterales
Regulator type: Transcription factor
Regulation mode: repressor
Size: 3 genes in 2 operons
Method: comparative genomics reconstruction; positions are relative to the first gene's start codon

Regulated operons:
- nrdJ. Sites: CCACAATAAAATGTAT at -72 (score 4.4); ACACAAAATATTGTGG at -41 (score 5.2). Genes: nrdJ (Teth514_0821): Ribonucleotide reductase of class II (coenzyme B12-dependent) (EC 1.17.4.1) @ intein-containing.
- nrdD-nrdG2. Sites: ATACTAAATATTGGGT at -378 (score 4.9); ACACTATATTTTGTAG at -347 (score 5.3). Genes: nrdD (Teth514_1144): Ribonucleotide reductase of class III (anaerobic), large subunit (EC 1.17.4.2); nrdG2 (Teth514_1145): Ribonucleotide reductase of class III (anaerobic), activating protein (EC 1.97.1.4).
